bZIP transcription factor complex, BATF-NFIL3
Organism: Homo sapiens
Complex Portal accession: CPX-7017
Also called: NFIL3-BATF transcription factor complex
Assembly: Heterodimer

Transcription factor complex which binds to a specific DNA consensus sequence to regulate transcription. The DNA recognition sequence depends on the composition of the bZIP dimer with the complex either binding to the preferred region of one of the partners or to a novel bZIP cognate site.

Properties: Dimerization is mediated by the basic leucine-zipper (bZIP) 60-80 amino acid domain, consisting of a highly conserved DNA binding basic region and a more diversified leucine zipper dimerization region. The latter domain adopts an alpha helical structure where leucine, or leucine-like, side chains line up on the same side of the helix and interact with the alpha helix of the leucine zipper of the other family member to enable dimer formation. DNA binding specificity appears to be linked to low-affinity binding sites which guide transcription factors to their cognate target sites.

Gene Ontology: regulation of transcription by RNA polymerase II (GO:0006357); nucleus (GO:0005634); RNA polymerase II transcription regulatory region sequence-specific DNA binding (GO:0000977); DNA-binding transcription factor activity, RNA polymerase II-specific (GO:0000981); RNA polymerase II transcription regulator complex (GO:0090575)

Components:
BATF (Basic leucine zipper transcriptional factor ATF-like, UniProt Q16520), 1 copy
NFIL3 (Nuclear factor interleukin-3-regulated protein, UniProt Q16649), 1 copy

Evidence: physical interaction evidence used in manual assertion (ECO:0000353); intact:EBI-26589093
References: PMID 28186491, PMID 23661758